Role of renin/angiotensin system (RAS) and kallikrein/kinin system (KKS) in pathogenesis of COVID-19
What would Sérgio Ferreira say to your physician in this war against COVID-19: How about kallikrein/kinin system?. Lucas A.D. Nicolau, et al. Med Hypotheses. 2020 Oct;143:109886-109886. PMC7261103, F2

Role of renin/angiotensin system (RAS) and kallikrein/kinin system (KKS) in pathogenesis of COVID-19. (1) SARS-CoV2 (through spike proteins) binds to ACE2, mechanism by which it enters the target cell. This action promotes a downlregulation of ACE2 by sequestration and internalization, as well as by cleavage of its extracellular domain. ACE2′s downregulation causes RAS imbalance, angiotensin II (AngII) accumulation, plus Angiotensin-(1–7) (Ang1-7) decrease, which shifts AngII binding toward the AT1, leading to pro-inflammatory and cardiovascular injury mechanisms. (2) ACE2 downregulation causes imbalance of the KKS, des-Arg9BK (DABK) accumulation and BKB1R activation leading to pro-inflammatory repercussions. SARS-CoV2 invasion on the target cell also depends on a TMPRSS2 membrane protease, necessary for the cleavage of its spike protein. Active TMPRSS2 additionally cleaves the kininogen, activating the production of bradykinin (BK). The virus itself also expresses a cysteine protease which could activate the kinin pathway by interacting with kininogen. BK via BKB2R also contributes to the pro-inflammatory pathway by activating nitric oxide (NO) and prostaglandins (PGs) synthesis. (3) BKB1R is strongly upregulated by inflammatory mediators (mainly cytokines), rising endothelial permeability and leukocyte migration. A positive feedback loop between BKB1R and cytokines generates cytokines storm, that in turn, lead the body to a sepsis-like scenario. (4) Kallikrein (from KKS), additionally, causes imbalance of coagulation system by activating factor 12 (FXII) and plasmin. The two mechanisms contribute to the formation of intravascular microthrombi, observed mainly in the lung tissue. The presence of plasmin increases cleavage of spikes proteins which boosts SARS-CoV2 virulence.

Text mining of the figure suggests these Homo sapiens genes: PLG, ACE, ACE2, AR, TMPRSS2
